# KEGG_PHOTOSYNTHESIS

Organism: Arabidopsis thaliana
Source: PlantGSEA

Photosynthesis

Photosynthesis in green plants and specialized bacteria is the process of utilizing light energy to synthesize organic compounds from carbon dioxide and water. It consists of the light dependent part (light reaction) and the light independent part (dark reaction, carbon fixation). The light reaction takes place in thylakoid, a membrane-bound compartment inside chloroplasts and cyanobacteria. The light energy is used by photosystems I and II to generate proton motive force and reducing power (NADPH or NADH). The proton motive force is used by ATP synthase to generate ATP, essentially in the same way as the mitochondrial respiratory chain. The supplies of ATP and NAD(P)H are then used to fix carbon dioxide.

Genes (43):
- PPL1 (PsbP-like protein 1)
- ATPC2 (ATPase, F1 complex, gamma subunit protein)
- FNR1 (ferredoxin-NADP[+]-oxidoreductase 1)
- PSB28 (photosystem II reaction center PSB28 protein)
- PnsL2 (PsbQ-like 2)
- PSAD-1 (photosystem I subunit D-1)
- PSAN (photosystem I reaction center subunit PSI-N, chloroplast, putative / PSI-N, putative (PSAN))
- PnsL3 (PsbQ-like 1)
- PSBY (photosystem II BY)
- PSBW (photosystem II reaction center W)
- FD1 (ferredoxin 1)
- PSBP-2 (photosystem II subunit P-2)
- PETC (photosynthetic electron transfer C)
- RFNR1 (root FNR 1)
- PSAE-2 (photosystem I subunit E-2)
- PSAD-2 (photosystem I subunit D-2)
- PDE334 (ATPase, F0 complex, subunit B/B', bacterial/chloroplast)
- FD4 (ferredoxin 4)
- ATPC1 (ATPase, F1 complex, gamma subunit protein)
- DRT112 (Cupredoxin superfamily protein)
- CYTC6A (Cytochrome c)
- PSBO1 (PS II oxygen-evolving complex 1)
- FED A (2Fe-2S ferredoxin-like superfamily protein)
- ATPD (F-type H+-transporting ATPase subunit delta)
- RFNR2 (root FNR 2)
- PSBO2 (photosystem II subunit O-2)
- PSBQ-2 (photosystem II subunit Q-2)
- PSAL (photosystem I subunit l)
- FD3 (ferredoxin 3)
- PSAH-1 (photosystem I subunit H-1)
- PSAK (photosystem I subunit K)
- FNR2 (ferredoxin-NADP[+]-oxidoreductase 2)
- PSAH2 (photosystem I subunit H2)
- PETE1 (plastocyanin 1)
- PSAE-1 (Photosystem I reaction centre subunit IV / PsaE protein)
- PSB27 (photosystem II family protein)
- NPQ4 (Chlorophyll A-B binding family protein)
- FdC1 (2Fe-2S ferredoxin-like superfamily protein)
- PSBR (photosystem II subunit R)
- FdC2 (2Fe-2S ferredoxin-like superfamily protein)
- PSAF (photosystem I subunit F)
- PSAG (photosystem I subunit G)
- PSBP-1 (photosystem II subunit P-1)

Authors: Liming Lai and Xijin Ge
Collection: KEGG
